A KEGG ortholog group

## Functional classification
  KEGG Orthology (KO) > Not Included in Pathway or Brite > Unclassified: metabolism > Enzymes with EC numbers
  Enzymes > 1. Oxidoreductases > 1.11  Acting on a peroxide as acceptor > 1.11.1  Peroxidases > 1.11.1.22  this ortholog

The ortholog described above: hydroperoxy fatty acid reductase
KEGG ortholog K20207
Symbol: gpx
EC: 1.11.1.22

## Genes in model organisms
  Synechocystis sp. PCC 6803: slr1171, slr1992

## Cross-references
  COG: COG0386

## References
  Gaber A et al. NADPH-dependent glutathione peroxidase-like proteins (Gpx-1, Gpx-2) reduce unsaturated fatty acid hydroperoxides in Synechocystis PCC 6803. FEBS Lett 499:32-6 (2001) PMID:11418106
